Reaction: 1-butyrylglycerol (MNXM146798) + H2O (WATER) = H(+) (MNXM1) + butanoate (MNXM458) + glycerol (MNXM89612)
Mass and charge balanced.
Compounds:
- 1-butyrylglycerol (MNXM146798; chebi:76503), C7H14O4, charge 0, SMILES CCCC(=O)OCC(O)CO
- H2O (WATER; mnx:WATER), H2O, charge 0, SMILES [H]O[H]
- H(+) (MNXM1; mnx:PROTON), H, charge 1, SMILES [H+]
- butanoate (MNXM458; chebi:17968), C4H7O2, charge -1, SMILES CCCC(=O)[O-]
- glycerol (MNXM89612; chebi:17754), C3H8O3, charge 0, SMILES OCC(O)CO

The same reaction in each source database:
- Rhea: 1-butyrylglycerol + H2O = butanoate + glycerol + H(+)
- SABIO-RK: H2O + 1-Monobutyrin = Glycerol + Butanoate

Names: triacylglycerol lipase
EC numbers: 3.1.1.3 (triacylglycerol lipase)
Source identifiers: Rhea 44324, SABIO-RK 10288
MetaNetX MNXR128178
